Acetyl-CoA biosynthesis in Borrelia recurrentis (strain A1)

Class: Metabolic intermediate biosynthesis

Sub-pathway: acetyl-CoA from acetate
Step 1 of 2: Acetate kinase, gene ackA (BRE_629), UniProt B5RPW7, EC 2.7.2.1
  acetate + ATP = acetyl phosphate + ADP [RHEA:11352]
  Cofactors: Mg(2+), Mn(2+)
  Location: Cytoplasm
  Function: Catalyzes the formation of acetyl phosphate from acetate and ATP. Can also catalyze the reverse reaction.
  Evidence for the pathway: by sequence model
